Pathway figure: Schematic map describing apoptosis induction of the TRAIL and Andro combination therapy
Paper: Andrographolide Enhances TRAIL-Induced Apoptosis via p53-Mediated Death Receptors Up-Regulation and Suppression of the NF-кB Pathway in Bladder Cancer Cells. Yuyou Deng, et al. Int J Biol Sci. 2019;15(3):688-700. PMC6367587, F9
Possible Homo sapiens genes, matched automatically to the figure's text: FADD, BID, BAX
